Category: Maple syrup urine disease, type 1B
Organism: Homo sapiens
Source: DisGeNet, disease

Members (3):
1. BCKDHA, BCKDHB, DBT